Organism: Homo sapiens

Regulation collected from pathway and interaction resources:
1. AR (Androgen receptor) regulates transcription of [this gene product] [HTRIdb; PMID 20610535]
2. FOXP3 (Forkhead box protein P3) regulates transcription of [this gene product] [HTRIdb; PMID 20554955]
3. Binding partners, no direction known: BATF [HPRD, SPIKE; PMID 16189514]; BRCC3 [HPRD, SPIKE; PMID 16189514]; CYTH1 [HINT, HuRI; PMID 33961781]; NMI [HPRD, HuRI, IntAct, SPIKE; PMID 16189514, 21516116, 25416956]; NOL4 [HPRD, HuRI, SPIKE; PMID 16189514]; SNAPC4 [HINT, HPRD, IntAct; PMID 11056176, 33961781, 36424526]

Intercellular roles and location: intracellular

Target: SNAPC5
Identifier: O75971
Protein name: snRNA-activating protein complex subunit 5